IL1RL1 (Homo sapiens): relations recorded in Comparative Toxicogenomics Database
This database curates links between chemicals and genes. Its gene-to-gene pairs are inferred by rule, often only because both genes are linked to the same chemical, so the cited papers may not show a direct effect.

IL1RL1 controls expression of RGS2 [PMID 32777237].
IL1RL1 has its expression controlled by INS [PMID 28628672]; PINCR [PMID 33656867]; PPARA [PMID 19710929].
IL1RL1 is affected by 1-chloro-2,4-dinitrobenzene [PMID 11708898, 20146380]; 1-naphthyl isothiocyanate [PMID 27344345]; 17alpha-ethynylestradiol [PMID 27344345]; 17beta-estradiol [PMID 17404688, 18692832, 19484750]; 2,4-D [PMID 15878651]; 2-palmitoylglycerol [PMID 37199045]; 3,3',5,5'-tetrabromobisphenol A [PMID 31675489]; 3,4-dichloroaniline [PMID 24172598]; 3-isobutyl-1-methyl-7H-xanthine [PMID 28628672]; Arsenic [PMID 32525701]; CGP 52608 [PMID 28238834]; Copper [PMID 20971185]; Diallyl sulfide [PMID 36758788]; N(alpha)-methyl-L-tryptophan [PMID 31054353]; N-Nitrosopyrrolidine [PMID 32234424]; O-methyleugenol [PMID 32234424]; Polystyrenes [PMID 25102311]; aflatoxin B1 [PMID 22100608, 27153756]; aripiprazole [PMID 31476115]; benzo[a]pyrene [PMID 20713471, 27901495, 32234424]; bis(2-chloroethyl) sulfide [PMID 18955075, 25102026]; butanal [PMID 26079696]; cadmium atom [PMID 20105457, 21120746]; cadmium dichloride [PMID 26472689]; calcitriol [PMID 12040012, 16002434, 26485663].
IL1RL1 is affected by cisplatin [PMID 27392435]; cobalt dichloride [PMID 19320972]; crocidolite asbestos [PMID 25351596, 25757056]; cyclosporin A [PMID 20106945, 22147139, 25562108, 27989131]; dexamethasone [PMID 28628672]; diallyl disulfide [PMID 36758788]; dioxygen [PMID 26516004]; endosulfan [PMID 30090376]; folic acid [PMID 22975265]; indometacin [PMID 28628672]; ketoconazole [PMID 12040012]; methotrexate [PMID 17400583, 24449571, 24657277]; methylisothiazolinone [PMID 31629900]; methyltestosterone [PMID 27344345]; nickel atom [PMID 24768652, 25583101]; ozone [PMID 16716893, 31476115, 35430440]; pentanal [PMID 26079696]; perfluorononanoic acid [PMID 32588087]; phenobarbital [PMID 19159669]; pirinixic acid [PMID 19710929]; progesterone [PMID 17404688, 18692832, 19000923]; quercetin [PMID 21632981]; silicon dioxide [PMID 22300531, 25351596]; sodium arsenite [PMID 29301061, 34032870]; sodium dodecyl sulfate [PMID 31734321].
IL1RL1 is affected by valproic acid [PMID 29154799].
IL1RL1 is in a complex with RORA.